EC 1.5.1.8, saccharopine dehydrogenase (NADP+, L-lysine-forming) (SABIO-RK enzyme)
Other names: N6-(L-1,3-dicarboxypropyl)-L-lysine:NADP+ oxidoreductase (L-lysine-forming); lysine-2-oxoglutarate reductase; lysine-ketoglutarate reductase; L-lysine-alpha-ketoglutarate reductase; lysine:alpha-ketoglutarate:TPNH oxidoreductase (epsilon-N-[gultaryl-2]-L-lysine forming); saccharopine (nicotinamide adenine dinucleotide phosphate, lysine-forming) dehydrogenase; 6-N-(L-1,3-dicarboxypropyl)-L-lysine:NADP+ oxidoreductase (L-lysine-forming)
Class: Oxidoreductases > Acting on the CH-NH group of donors > With NAD(+) or NADP(+) as acceptor

Reactions measured:
- H2O + NADP+ + N6-(L-1,3-Dicarboxypropyl)-L-lysine <-> H+ + L-Lysine + NADPH + 2-Oxoglutarate